Topotecan (part 6 of 10)
Rattus norvegicus, Comparative Toxicogenomics Database, MeSH D019772

- [Oxaliplatin co-treated with Topotecan] results in decreased expression of LMTK2 mRNA (PMID 25729387)
- [Oxaliplatin co-treated with Topotecan] results in decreased expression of LONP1 mRNA (PMID 25729387)
- [Oxaliplatin co-treated with Topotecan] results in increased expression of LOX mRNA (PMID 25729387)
- [Oxaliplatin co-treated with Topotecan] results in increased expression of LOXL1 mRNA (PMID 25729387)
- [Oxaliplatin co-treated with Topotecan] results in increased expression of LOXL3 mRNA (PMID 25729387)
- [Oxaliplatin co-treated with Topotecan] results in increased expression of LPAR1 mRNA (PMID 25729387)
- [Oxaliplatin co-treated with Topotecan] results in increased expression of LPAR6 mRNA (PMID 25729387)
- [Oxaliplatin co-treated with Topotecan] results in decreased expression of LPCAT1 mRNA (PMID 25729387)
- [Oxaliplatin co-treated with Topotecan] results in increased expression of LPL mRNA (PMID 25729387)
- [Oxaliplatin co-treated with Topotecan] results in increased expression of LPXN mRNA (PMID 25729387)
- [Oxaliplatin co-treated with Topotecan] results in decreased expression of LRCH1 mRNA (PMID 25729387)
- [Oxaliplatin co-treated with Topotecan] results in increased expression of LRG1 mRNA (PMID 25729387)
- [Oxaliplatin co-treated with Topotecan] results in increased expression of LRIG3 mRNA (PMID 25729387)
- [Oxaliplatin co-treated with Topotecan] results in decreased expression of LRP4 mRNA (PMID 25729387)
- [Oxaliplatin co-treated with Topotecan] results in decreased expression of LRPPRC mRNA (PMID 25729387)
- [Oxaliplatin co-treated with Topotecan] results in decreased expression of LRRC28 mRNA (PMID 25729387)
- [Oxaliplatin co-treated with Topotecan] results in decreased expression of LRRC8D mRNA (PMID 25729387)
- [Oxaliplatin co-treated with Topotecan] results in increased expression of LRRFIP1 mRNA (PMID 25729387)
- [Oxaliplatin co-treated with Topotecan] results in decreased expression of LSM2 mRNA (PMID 25729387)
- [Oxaliplatin co-treated with Topotecan] results in decreased expression of LSM5 mRNA (PMID 25729387)
- [Oxaliplatin co-treated with Topotecan] results in decreased expression of LSM8 mRNA (PMID 25729387)
- [Oxaliplatin co-treated with Topotecan] results in increased expression of LTB mRNA (PMID 25729387)
- [Oxaliplatin co-treated with Topotecan] results in decreased expression of LTBP1 mRNA (PMID 25729387)
- [Oxaliplatin co-treated with Topotecan] results in increased expression of LTK mRNA (PMID 25729387)
- [Oxaliplatin co-treated with Topotecan] results in increased expression of LUM mRNA (PMID 25729387)
- [Oxaliplatin co-treated with Topotecan] results in increased expression of LXN mRNA (PMID 25729387)
- [Oxaliplatin co-treated with Topotecan] results in decreased expression of LY6AL mRNA (PMID 25729387)
- [Oxaliplatin co-treated with Topotecan] results in increased expression of LY6E mRNA (PMID 25729387)
- [Oxaliplatin co-treated with Topotecan] results in increased expression of LY6G6C mRNA (PMID 25729387)
- [Oxaliplatin co-treated with Topotecan] results in decreased expression of LYN mRNA (PMID 25729387)
- [Oxaliplatin co-treated with Topotecan] results in decreased expression of LYRM4 mRNA (PMID 25729387)
- [Oxaliplatin co-treated with Topotecan] results in decreased expression of LYRM9 mRNA (PMID 25729387)
- [Oxaliplatin co-treated with Topotecan] results in decreased expression of LYST mRNA (PMID 25729387)
- [Oxaliplatin co-treated with Topotecan] results in increased expression of LYVE1 mRNA (PMID 25729387)
- [Oxaliplatin co-treated with Topotecan] results in decreased expression of MACF1 mRNA (PMID 25729387)
- [Oxaliplatin co-treated with Topotecan] results in decreased expression of MAD1L1 mRNA (PMID 25729387)
- [Oxaliplatin co-treated with Topotecan] results in decreased expression of MAD2L1 mRNA (PMID 25729387)
- [Oxaliplatin co-treated with Topotecan] results in increased expression of MAFB mRNA (PMID 25729387)
- [Oxaliplatin co-treated with Topotecan] results in increased expression of MAFF mRNA (PMID 25729387)
- [Oxaliplatin co-treated with Topotecan] results in increased expression of MAGED1 mRNA (PMID 25729387)
- [Oxaliplatin co-treated with Topotecan] results in increased expression of MAGED2 mRNA (PMID 25729387)
- [Oxaliplatin co-treated with Topotecan] results in decreased expression of MAGI3 mRNA (PMID 25729387)
- [Oxaliplatin co-treated with Topotecan] results in decreased expression of MAGOH mRNA (PMID 25729387)
- [Oxaliplatin co-treated with Topotecan] results in increased expression of MAL mRNA (PMID 25729387)
- [Oxaliplatin co-treated with Topotecan] results in decreased expression of MAN1A1 mRNA (PMID 25729387)
- [Oxaliplatin co-treated with Topotecan] results in decreased expression of MAN2B1 mRNA (PMID 25729387)
- [Oxaliplatin co-treated with Topotecan] results in increased expression of MANSC1 mRNA (PMID 25729387)
- [Oxaliplatin co-treated with Topotecan] results in decreased expression of MAOB mRNA (PMID 25729387)
- [Oxaliplatin co-treated with Topotecan] results in decreased expression of MAP2K5 mRNA (PMID 25729387)
- [Oxaliplatin co-treated with Topotecan] results in decreased expression of MAP3K1 mRNA (PMID 25729387)
- [Oxaliplatin co-treated with Topotecan] results in decreased expression of MAP3K3 mRNA (PMID 25729387)
- [Oxaliplatin co-treated with Topotecan] results in increased expression of MAP3K8 mRNA (PMID 25729387)
- [Oxaliplatin co-treated with Topotecan] results in increased expression of MAP4 mRNA (PMID 25729387)
- [Oxaliplatin co-treated with Topotecan] results in decreased expression of MAP4K3 mRNA (PMID 25729387)
- [Oxaliplatin co-treated with Topotecan] results in increased expression of MAP4K4 mRNA (PMID 25729387)
- [Oxaliplatin co-treated with Topotecan] results in decreased expression of MAP4K5 mRNA (PMID 25729387)
- [Oxaliplatin co-treated with Topotecan] results in decreased expression of MAPK1 mRNA (PMID 25729387)
- [Oxaliplatin co-treated with Topotecan] results in decreased expression of MAPKAP1 mRNA (PMID 25729387)
- [Oxaliplatin co-treated with Topotecan] results in decreased expression of MAPT mRNA (PMID 25729387)
- [Oxaliplatin co-treated with Topotecan] results in decreased expression of MARCHF3 mRNA (PMID 25729387)
- [Oxaliplatin co-treated with Topotecan] results in decreased expression of MARCHF5 mRNA (PMID 25729387)
- [Oxaliplatin co-treated with Topotecan] results in decreased expression of MARCHF8 mRNA (PMID 25729387)
- [Oxaliplatin co-treated with Topotecan] results in increased expression of MARCKS mRNA (PMID 25729387)
- [Oxaliplatin co-treated with Topotecan] results in decreased expression of MARK3 mRNA (PMID 25729387)
- [Oxaliplatin co-treated with Topotecan] results in increased expression of MATN3 mRNA (PMID 25729387)
- [Oxaliplatin co-treated with Topotecan] results in decreased expression of MBNL2 mRNA (PMID 25729387)
- [Oxaliplatin co-treated with Topotecan] results in decreased expression of MBNL3 mRNA (PMID 25729387)
- [Oxaliplatin co-treated with Topotecan] results in increased expression of MCAM mRNA (PMID 25729387)
- [Oxaliplatin co-treated with Topotecan] results in decreased expression of MCM10 mRNA (PMID 25729387)
- [Oxaliplatin co-treated with Topotecan] results in decreased expression of MCM2 mRNA (PMID 25729387)
- [Oxaliplatin co-treated with Topotecan] results in decreased expression of MCM3 mRNA (PMID 25729387)
- [Oxaliplatin co-treated with Topotecan] results in decreased expression of MCM4 mRNA (PMID 25729387)
- [Oxaliplatin co-treated with Topotecan] results in decreased expression of MCM5 mRNA (PMID 25729387)
- [Oxaliplatin co-treated with Topotecan] results in decreased expression of MCM6 mRNA (PMID 25729387)
- [Oxaliplatin co-treated with Topotecan] results in decreased expression of MCM7 mRNA (PMID 25729387)
- [Oxaliplatin co-treated with Topotecan] results in decreased expression of MCM8 mRNA (PMID 25729387)
- [Oxaliplatin co-treated with Topotecan] results in decreased expression of MCPT10 mRNA (PMID 25729387)
- [Oxaliplatin co-treated with Topotecan] results in decreased expression of MCPT8 mRNA (PMID 25729387)
- [Oxaliplatin co-treated with Topotecan] results in decreased expression of MCPT9 mRNA (PMID 25729387)
- [Oxaliplatin co-treated with Topotecan] results in decreased expression of MCRIP2 mRNA (PMID 25729387)
- [Oxaliplatin co-treated with Topotecan] results in decreased expression of MDC1 mRNA (PMID 25729387)
- [Oxaliplatin co-treated with Topotecan] results in increased expression of MDFIC mRNA (PMID 25729387)
- [Oxaliplatin co-treated with Topotecan] results in increased expression of MDK mRNA (PMID 25729387)
- [Oxaliplatin co-treated with Topotecan] results in decreased expression of MDM1 mRNA (PMID 25729387)
- [Oxaliplatin co-treated with Topotecan] results in increased expression of MDM2 mRNA (PMID 25729387)
- [Oxaliplatin co-treated with Topotecan] results in decreased expression of MECR mRNA (PMID 25729387)
- [Oxaliplatin co-treated with Topotecan] results in decreased expression of MED13L mRNA (PMID 25729387)
- [Oxaliplatin co-treated with Topotecan] results in decreased expression of MED27 mRNA (PMID 25729387)
- [Oxaliplatin co-treated with Topotecan] results in decreased expression of MEF2C mRNA (PMID 25729387)
- [Oxaliplatin co-treated with Topotecan] results in decreased expression of MEIS1 mRNA (PMID 25729387)
- [Oxaliplatin co-treated with Topotecan] results in decreased expression of MELK mRNA (PMID 25729387)
- [Oxaliplatin co-treated with Topotecan] results in increased expression of MEPE mRNA (PMID 25729387)
- [Oxaliplatin co-treated with Topotecan] results in decreased expression of MERTK mRNA (PMID 25729387)
- [Oxaliplatin co-treated with Topotecan] results in decreased expression of METAP2 mRNA (PMID 25729387)
- [Oxaliplatin co-treated with Topotecan] results in decreased expression of METRN mRNA (PMID 25729387)
- [Oxaliplatin co-treated with Topotecan] results in increased expression of METRNL mRNA (PMID 25729387)
- [Oxaliplatin co-treated with Topotecan] results in decreased expression of METTL5 mRNA (PMID 25729387)
- [Oxaliplatin co-treated with Topotecan] results in increased expression of MFAP5 mRNA (PMID 25729387)
- [Oxaliplatin co-treated with Topotecan] results in decreased expression of MGLL mRNA (PMID 25729387)
- [Oxaliplatin co-treated with Topotecan] results in increased expression of MGMT mRNA (PMID 25729387)
- [Oxaliplatin co-treated with Topotecan] results in increased expression of MGP mRNA (PMID 25729387)
- [Oxaliplatin co-treated with Topotecan] results in decreased expression of MGST3 mRNA (PMID 25729387)
- [Oxaliplatin co-treated with Topotecan] results in decreased expression of MIA2 mRNA (PMID 25729387)
- [Oxaliplatin co-treated with Topotecan] results in increased expression of MID1 mRNA (PMID 25729387)
- [Oxaliplatin co-treated with Topotecan] results in decreased expression of MIER1 mRNA (PMID 25729387)
- [Oxaliplatin co-treated with Topotecan] results in decreased expression of MINPP1 mRNA (PMID 25729387)
- [Oxaliplatin co-treated with Topotecan] results in decreased expression of MIOS mRNA (PMID 25729387)
- [Oxaliplatin co-treated with Topotecan] results in decreased expression of MIS12 mRNA (PMID 25729387)
- [Oxaliplatin co-treated with Topotecan] results in decreased expression of MIS18A mRNA (PMID 25729387)
- [Oxaliplatin co-treated with Topotecan] results in decreased expression of MKI67 mRNA (PMID 25729387)
- [Oxaliplatin co-treated with Topotecan] results in decreased expression of MKLN1 mRNA (PMID 25729387)
- [Oxaliplatin co-treated with Topotecan] results in decreased expression of MLF1 mRNA (PMID 25729387)
- [Oxaliplatin co-treated with Topotecan] results in decreased expression of MLLT10 mRNA (PMID 25729387)
- [Oxaliplatin co-treated with Topotecan] results in decreased expression of MLLT3 mRNA (PMID 25729387)
- [Oxaliplatin co-treated with Topotecan] results in increased expression of MLLT6 mRNA (PMID 25729387)
- [Oxaliplatin co-treated with Topotecan] results in decreased expression of MMADHC mRNA (PMID 25729387)
- [Oxaliplatin co-treated with Topotecan] results in increased expression of MME mRNA (PMID 25729387)
- [Oxaliplatin co-treated with Topotecan] results in increased expression of MMGT2 mRNA (PMID 25729387)
- [Oxaliplatin co-treated with Topotecan] results in increased expression of MMP12 mRNA (PMID 25729387)
- [Oxaliplatin co-treated with Topotecan] results in increased expression of MMP13 mRNA (PMID 25729387)
- [Oxaliplatin co-treated with Topotecan] results in increased expression of MMP14 mRNA (PMID 25729387)
- [Oxaliplatin co-treated with Topotecan] results in increased expression of MMP2 mRNA (PMID 25729387)
- [Oxaliplatin co-treated with Topotecan] results in increased expression of MMP23 mRNA (PMID 25729387)
- [Oxaliplatin co-treated with Topotecan] results in increased expression of MMP9 mRNA (PMID 25729387)
- [Oxaliplatin co-treated with Topotecan] results in increased expression of MMRN2 mRNA (PMID 25729387)
- [Oxaliplatin co-treated with Topotecan] results in decreased expression of MMS22L mRNA (PMID 25729387)
- [Oxaliplatin co-treated with Topotecan] results in decreased expression of MNAT1 mRNA (PMID 25729387)
- [Oxaliplatin co-treated with Topotecan] results in decreased expression of MND1 mRNA (PMID 25729387)
- [Oxaliplatin co-treated with Topotecan] results in decreased expression of MNDA mRNA (PMID 25729387)
- [Oxaliplatin co-treated with Topotecan] results in increased expression of MORC4 mRNA (PMID 25729387)
- [Oxaliplatin co-treated with Topotecan] results in increased expression of MOV10 mRNA (PMID 25729387)
- [Oxaliplatin co-treated with Topotecan] results in increased expression of MPDZ mRNA (PMID 25729387)
- [Oxaliplatin co-treated with Topotecan] results in decreased expression of MPST mRNA (PMID 25729387)
- [Oxaliplatin co-treated with Topotecan] results in increased expression of MPZL1 mRNA (PMID 25729387)
- [Oxaliplatin co-treated with Topotecan] results in increased expression of MPZL2 mRNA (PMID 25729387)
- [Oxaliplatin co-treated with Topotecan] results in increased expression of MRC1 mRNA (PMID 25729387)
- [Oxaliplatin co-treated with Topotecan] results in decreased expression of MRE11A mRNA (PMID 25729387)
- [Oxaliplatin co-treated with Topotecan] results in decreased expression of MRPL22 mRNA (PMID 25729387)
- [Oxaliplatin co-treated with Topotecan] results in decreased expression of MRPL30 mRNA (PMID 25729387)
- [Oxaliplatin co-treated with Topotecan] results in decreased expression of MRPL33 mRNA (PMID 25729387)
- [Oxaliplatin co-treated with Topotecan] results in decreased expression of MRPL35 mRNA (PMID 25729387)
- [Oxaliplatin co-treated with Topotecan] results in decreased expression of MRPL48 mRNA (PMID 25729387)
- [Oxaliplatin co-treated with Topotecan] results in decreased expression of MRPL49 mRNA (PMID 25729387)
- [Oxaliplatin co-treated with Topotecan] results in decreased expression of MRPL50 mRNA (PMID 25729387)
- [Oxaliplatin co-treated with Topotecan] results in decreased expression of MRPL51 mRNA (PMID 25729387)
- [Oxaliplatin co-treated with Topotecan] results in decreased expression of MRPS15 mRNA (PMID 25729387)
- [Oxaliplatin co-treated with Topotecan] results in decreased expression of MRPS18C mRNA (PMID 25729387)
- [Oxaliplatin co-treated with Topotecan] results in decreased expression of MRPS21 mRNA (PMID 25729387)
- [Oxaliplatin co-treated with Topotecan] results in decreased expression of MRPS27 mRNA (PMID 25729387)
- [Oxaliplatin co-treated with Topotecan] results in decreased expression of MRPS28 mRNA (PMID 25729387)
- [Oxaliplatin co-treated with Topotecan] results in decreased expression of MRPS31 mRNA (PMID 25729387)
- [Oxaliplatin co-treated with Topotecan] results in decreased expression of MRPS35 mRNA (PMID 25729387)
- [Oxaliplatin co-treated with Topotecan] results in increased expression of MRPS6 mRNA (PMID 25729387)
- [Oxaliplatin co-treated with Topotecan] results in decreased expression of MRPS9 mRNA (PMID 25729387)
- [Oxaliplatin co-treated with Topotecan] results in decreased expression of MRS2 mRNA (PMID 25729387)
- [Oxaliplatin co-treated with Topotecan] affects the expression of MS4A1 mRNA (PMID 25729387)
- [Oxaliplatin co-treated with Topotecan] results in decreased expression of MS4A6A mRNA (PMID 25729387)
- [Oxaliplatin co-treated with Topotecan] results in increased expression of MS4A7 mRNA (PMID 25729387)
- [Oxaliplatin co-treated with Topotecan] results in decreased expression of MSH2 mRNA (PMID 25729387)
- [Oxaliplatin co-treated with Topotecan] results in decreased expression of MSH3 mRNA (PMID 25729387)
- [Oxaliplatin co-treated with Topotecan] results in decreased expression of MSI2 mRNA (PMID 25729387)
- [Oxaliplatin co-treated with Topotecan] results in decreased expression of MSRA mRNA (PMID 25729387)
- [Oxaliplatin co-treated with Topotecan] results in decreased expression of MT1A mRNA (PMID 25729387)
- [Oxaliplatin co-treated with Topotecan] results in increased expression of MT2A mRNA (PMID 25729387)
- [Oxaliplatin co-treated with Topotecan] results in decreased expression of MTAP mRNA (PMID 25729387)
- [Oxaliplatin co-treated with Topotecan] results in increased expression of MTARC1 mRNA (PMID 25729387)
- [Oxaliplatin co-treated with Topotecan] results in decreased expression of MTCH2 mRNA (PMID 25729387)
- [Oxaliplatin co-treated with Topotecan] results in decreased expression of MTERF3 mRNA (PMID 25729387)
- [Oxaliplatin co-treated with Topotecan] results in decreased expression of MTF2 mRNA (PMID 25729387)
- [Oxaliplatin co-treated with Topotecan] results in decreased expression of MTFR1 mRNA (PMID 25729387)
- [Oxaliplatin co-treated with Topotecan] results in decreased expression of MTHFD1 mRNA (PMID 25729387)
- [Oxaliplatin co-treated with Topotecan] results in decreased expression of MTHFD1L mRNA (PMID 25729387)
- [Oxaliplatin co-treated with Topotecan] results in decreased expression of MTHFS mRNA (PMID 25729387)
- [Oxaliplatin co-treated with Topotecan] results in decreased expression of MTOR mRNA (PMID 25729387)
- [Oxaliplatin co-treated with Topotecan] results in decreased expression of MTSS1 mRNA (PMID 25729387)
- [Oxaliplatin co-treated with Topotecan] results in decreased expression of MTUS1 mRNA (PMID 25729387)
- [Oxaliplatin co-treated with Topotecan] results in decreased expression of MTX2 mRNA (PMID 25729387)
- [Oxaliplatin co-treated with Topotecan] results in increased expression of MX1 mRNA (PMID 25729387)
- [Oxaliplatin co-treated with Topotecan] results in increased expression of MX2 mRNA (PMID 25729387)
- [Oxaliplatin co-treated with Topotecan] results in decreased expression of MXD3 mRNA (PMID 25729387)
- [Oxaliplatin co-treated with Topotecan] results in increased expression of MXRA8 mRNA (PMID 25729387)
- [Oxaliplatin co-treated with Topotecan] results in increased expression of MYADM mRNA (PMID 25729387)
- [Oxaliplatin co-treated with Topotecan] results in decreased expression of MYBL2 mRNA (PMID 25729387)
- [Oxaliplatin co-treated with Topotecan] results in decreased expression of MYCBP2 mRNA (PMID 25729387)
- [Oxaliplatin co-treated with Topotecan] results in increased expression of MYCT1 mRNA (PMID 25729387)
- [Oxaliplatin co-treated with Topotecan] results in decreased expression of MYH10 mRNA (PMID 25729387)
- [Oxaliplatin co-treated with Topotecan] results in increased expression of MYL9 mRNA (PMID 25729387)
- [Oxaliplatin co-treated with Topotecan] results in increased expression of MYLK mRNA (PMID 25729387)
- [Oxaliplatin co-treated with Topotecan] results in decreased expression of MYLK2 mRNA (PMID 25729387)
- [Oxaliplatin co-treated with Topotecan] results in increased expression of MYO1B mRNA (PMID 25729387)
- [Oxaliplatin co-treated with Topotecan] results in decreased expression of MYO1D mRNA (PMID 25729387)
- [Oxaliplatin co-treated with Topotecan] results in decreased expression of MYO5C mRNA (PMID 25729387)
- [Oxaliplatin co-treated with Topotecan] results in decreased expression of MYZAP mRNA (PMID 25729387)
- [Oxaliplatin co-treated with Topotecan] results in decreased expression of MZT1 mRNA (PMID 25729387)
- [Oxaliplatin co-treated with Topotecan] results in decreased expression of NAA10 mRNA (PMID 25729387)
- [Oxaliplatin co-treated with Topotecan] results in decreased expression of NAA15 mRNA (PMID 25729387)
- [Oxaliplatin co-treated with Topotecan] results in decreased expression of NAA40 mRNA (PMID 25729387)
- [Oxaliplatin co-treated with Topotecan] results in increased expression of NABP1 mRNA (PMID 25729387)
- [Oxaliplatin co-treated with Topotecan] results in increased expression of NACC2 mRNA (PMID 25729387)
- [Oxaliplatin co-treated with Topotecan] results in decreased expression of NAGS mRNA (PMID 25729387)
- [Oxaliplatin co-treated with Topotecan] results in decreased expression of NANP mRNA (PMID 25729387)
- [Oxaliplatin co-treated with Topotecan] results in decreased expression of NAPRT mRNA (PMID 25729387)
- [Oxaliplatin co-treated with Topotecan] results in decreased expression of NARF mRNA (PMID 25729387)
- [Oxaliplatin co-treated with Topotecan] results in decreased expression of NARS1 mRNA (PMID 25729387)
- [Oxaliplatin co-treated with Topotecan] results in decreased expression of NASP mRNA (PMID 25729387)
- [Oxaliplatin co-treated with Topotecan] results in decreased expression of NATD1 mRNA (PMID 25729387)
- [Oxaliplatin co-treated with Topotecan] results in increased expression of NBEAL2 mRNA (PMID 25729387)
- [Oxaliplatin co-treated with Topotecan] results in decreased expression of NBN mRNA (PMID 25729387)
- [Oxaliplatin co-treated with Topotecan] results in decreased expression of NCAPD2 mRNA (PMID 25729387)
- [Oxaliplatin co-treated with Topotecan] results in decreased expression of NCAPD3 mRNA (PMID 25729387)
- [Oxaliplatin co-treated with Topotecan] results in decreased expression of NCAPG2 mRNA (PMID 25729387)
- [Oxaliplatin co-treated with Topotecan] results in decreased expression of NCAPH mRNA (PMID 25729387)
- [Oxaliplatin co-treated with Topotecan] results in decreased expression of NCAPH2 mRNA (PMID 25729387)
- [Oxaliplatin co-treated with Topotecan] results in decreased expression of NCBP1 mRNA (PMID 25729387)
- [Oxaliplatin co-treated with Topotecan] results in increased expression of NCK2 mRNA (PMID 25729387)
- [Oxaliplatin co-treated with Topotecan] results in decreased expression of NCOA1 mRNA (PMID 25729387)
- [Oxaliplatin co-treated with Topotecan] results in decreased expression of NCOA3 mRNA (PMID 25729387)
- [Oxaliplatin co-treated with Topotecan] results in decreased expression of NCOA6 mRNA (PMID 25729387)
- [Oxaliplatin co-treated with Topotecan] results in decreased expression of NCOR1 mRNA (PMID 25729387)
- [Oxaliplatin co-treated with Topotecan] results in increased expression of NCR1 mRNA (PMID 25729387)
- [Oxaliplatin co-treated with Topotecan] results in decreased expression of NDC80 mRNA (PMID 25729387)
- [Oxaliplatin co-treated with Topotecan] results in decreased expression of NDE1 mRNA (PMID 25729387)
- [Oxaliplatin co-treated with Topotecan] results in increased expression of NDN mRNA (PMID 25729387)
- [Oxaliplatin co-treated with Topotecan] results in increased expression of NDNF mRNA (PMID 25729387)
- [Oxaliplatin co-treated with Topotecan] results in increased expression of NDRG2 mRNA (PMID 25729387)
- [Oxaliplatin co-treated with Topotecan] results in decreased expression of NDUFS1 mRNA (PMID 25729387)
- [Oxaliplatin co-treated with Topotecan] results in decreased expression of NDUFS6 mRNA (PMID 25729387)
- [Oxaliplatin co-treated with Topotecan] results in increased expression of NECTIN2 mRNA (PMID 25729387)
- [Oxaliplatin co-treated with Topotecan] results in increased expression of NECTIN3 mRNA (PMID 25729387)
- [Oxaliplatin co-treated with Topotecan] results in decreased expression of NEDD1 mRNA (PMID 25729387)
- [Oxaliplatin co-treated with Topotecan] results in decreased expression of NEDD4L mRNA (PMID 25729387)
- [Oxaliplatin co-treated with Topotecan] results in decreased expression of NEDD9 mRNA (PMID 25729387)
- [Oxaliplatin co-treated with Topotecan] results in increased expression of NEIL1 mRNA (PMID 25729387)
- [Oxaliplatin co-treated with Topotecan] results in decreased expression of NEK1 mRNA (PMID 25729387)
- [Oxaliplatin co-treated with Topotecan] results in increased expression of NEK6 mRNA (PMID 25729387)
- [Oxaliplatin co-treated with Topotecan] results in increased expression of NEO1 mRNA (PMID 25729387)
- [Oxaliplatin co-treated with Topotecan] results in decreased expression of NET1 mRNA (PMID 25729387)
- [Oxaliplatin co-treated with Topotecan] results in increased expression of NEURL3 mRNA (PMID 25729387)
- [Oxaliplatin co-treated with Topotecan] results in increased expression of NFAT5 mRNA (PMID 25729387)
- [Oxaliplatin co-treated with Topotecan] results in decreased expression of NFATC1 mRNA (PMID 25729387)
- [Oxaliplatin co-treated with Topotecan] results in decreased expression of NFIA mRNA (PMID 25729387)
- [Oxaliplatin co-treated with Topotecan] results in increased expression of NFIB mRNA (PMID 25729387)
- [Oxaliplatin co-treated with Topotecan] results in increased expression of NFKBIA mRNA (PMID 25729387)
- [Oxaliplatin co-treated with Topotecan] results in increased expression of NFKBID mRNA (PMID 25729387)
- [Oxaliplatin co-treated with Topotecan] results in increased expression of NFKBIZ mRNA (PMID 25729387)
- [Oxaliplatin co-treated with Topotecan] results in decreased expression of NFYB mRNA (PMID 25729387)
- [Oxaliplatin co-treated with Topotecan] results in increased expression of NHERF4 mRNA (PMID 25729387)
- [Oxaliplatin co-treated with Topotecan] results in increased expression of NID1 mRNA (PMID 25729387)
- [Oxaliplatin co-treated with Topotecan] results in decreased expression of NIN mRNA (PMID 25729387)
- [Oxaliplatin co-treated with Topotecan] results in increased expression of NINJ1 mRNA (PMID 25729387)
- [Oxaliplatin co-treated with Topotecan] results in increased expression of NIPAL2 mRNA (PMID 25729387)
- [Oxaliplatin co-treated with Topotecan] results in decreased expression of NIPBL mRNA (PMID 25729387)
- [Oxaliplatin co-treated with Topotecan] results in decreased expression of NLN mRNA (PMID 25729387)
- [Oxaliplatin co-treated with Topotecan] results in decreased expression of NME7 mRNA (PMID 25729387)
- [Oxaliplatin co-treated with Topotecan] results in decreased expression of NMNAT3 mRNA (PMID 25729387)
- [Oxaliplatin co-treated with Topotecan] results in decreased expression of NMRAL1 mRNA (PMID 25729387)
- [Oxaliplatin co-treated with Topotecan] results in increased expression of NOL3 mRNA (PMID 25729387)
- [Oxaliplatin co-treated with Topotecan] results in decreased expression of NOLC1 mRNA (PMID 25729387)
- [Oxaliplatin co-treated with Topotecan] results in decreased expression of NOTCH2 mRNA (PMID 25729387)
- [Oxaliplatin co-treated with Topotecan] results in increased expression of NPDC1 mRNA (PMID 25729387)
- [Oxaliplatin co-treated with Topotecan] results in decreased expression of NPM1 mRNA (PMID 25729387)
